MIR1-1 (Homo sapiens): relations recorded in Comparative Toxicogenomics Database

MIR1-1 is affected by Arsenic Trioxide [PMID 22072212, 22889704]; Sulfates [PMID 24257509]; arsenic trichloride [PMID 21750348]; benzo[a]pyrene [PMID 27901495]; sodium arsenite [PMID 25879800].